iE2348C_1286: Tranpsort, Inner Membrane
Organism: Escherichia coli O127:H6 str. E2348/69
1 reaction and 1 gene.

reaction | equation | compartment | EC | gene rule | PMID
GALCTNLt2pp: L-galactonate transport via proton symport (periplasm) | L-Galactonate [periplasm] + H+ [periplasm] -> L-Galactonate [cytosol] + H+ [cytosol] | several | - | E2348C_RS22955 | -